Abnormalities in IRS1 interaction in the KEGG PI3K-AKT signaling pathway (PI3K-AKT)
Increased Interaction With Insulin Receptor Substrate 1, a Novel Abnormality in Insulin Resistance and Type 2 Diabetes. Michael Caruso, et al. Diabetes. 2014 Jun;63(6):1933-1947. PMC4030113, F2

Abnormalities in IRS1 interaction in the KEGG PI3K-AKT signaling pathway (PI3K-AKT). GRB2, PI3KR1, PI3KR2, PPP2R1A, PPP2CA/B, and RPS6 were identified as IRS1 interaction partners in the study, and, except for PIK3R1, interactions between IRS1 and other identified interaction partners were previously unreported in human skeletal muscle. The KEGG PI3K-AKT pathway was exported from www.kegg.jp as a diagram. A: The exported diagram was color-coded for identified IRS1 interaction partners according to their differences in IRS1 interaction among LCs, OCs, and T2D patients. If a protein has altered interactions with IRS1 in more than one comparison, it may be highlighted in more than one color. The KEGG representation of this signaling pathway highlights the important processes that are regulated by insulin (e.g., protein synthesis, glucose uptake, and glycogen synthesis) and the relationship of identified IRS1 interaction partners within the KEGG PI3K-AKT insulin pathway and associated abnormalities in OCs and T2D patients. Please note that currently there is no comprehensive pathway database and some proteins known to be involved in the PI3K-AKT pathway may not be included in the KEGG PI3K-AKT pathway. B: The interaction between PP2Ac (also known as PPP2AC) and IRS1 was increased in OCs and T2D patients compared with LCs. Data are presented as the mean ± SEM. White bar, basal; black bar, 2-h insulin-stimulated. *P < 0.05 compared with lean basal; @P < 0.05 compared with lean 2-h insulin.

Text mining of the figure suggests these Homo sapiens genes: DDIT4, MTOR, TSC2, RPS6, NOS3, HRAS, MAP2, GRB2, PPP2CA, IRS1, PPP2CB, SYK, MYC, CD19, CSF3, CSF3R, PTK2, CDC37, RBL2, PTEN, FASLG, CRTC2, BAD, BCL2, CASP9, GNB5, CREB3, RXRA, CHUK, MDM2
